mastoparan
Homo sapiens, Comparative Toxicogenomics Database, MeSH C037500

Mastoparan results in increased phosphorylation of protein:
- ABCA1 (PMID 16118212)

Interactions in context:
- mastoparan inhibits the reaction [APOA1 protein affects the reaction [ABCA1 protein results in increased export of Cholesterol]] (PMID 16118212)
